H2-DMb2: innate immunity interactions
Curated in InnateDB. Organism: Mus musculus.

- Irf4 interacts with H2-DMb2 (physical association; H2-DMb2 dna). chromatin immunoprecipitation assay, dendritic cell, bone marrow-derived dendritic cell, PMID 24362890